Reaction catalysed:
- glycyl-[formate C-acetyltransferase] + reduced [flavodoxin] + S-adenosyl-L-methionine = glycin-2-yl radical-[formate C-acetyltransferase] + semiquinone [flavodoxin] + 5'-deoxyadenosine + L-methionine + H(+)
Rhea reactions: glycyl-[formate C-acetyltransferase] + reduced [flavodoxin] + S-adenosyl-L-methionine = glycin-2-yl radical-[formate C-acetyltransferase] + semiquinone [flavodoxin] + 5'-deoxyadenosine + L-methionine + H(+) (RHEA:19225)
Cofactors recorded on its proteins: [4Fe-4S] cluster (23)

Swiss-Prot proteins (23 in 21 organisms):
- Clostridium pasteurianum: act (Q46267)
- Escherichia coli (strain K12): pflA (P0A9N4), pflC (P32675), ybiY (P75794)
- Escherichia coli O157:H7: pflA (P0A9N6)
- Escherichia coli O6:H1 (strain CFT073 / ATCC 700928 / UPEC): pflA (P0A9N5)
- Haemophilus influenzae (strain ATCC 51907 / DSM 11121 / KW20 / Rd): pflA (P43751)
- Listeria innocua serovar 6a (strain ATCC BAA-680 / CLIP 11262): pflA (P0A443)
- Listeria monocytogenes serotype 4b (strain F2365): pflA (Q71ZR3)
- Listeria monocytogenes serovar 1/2a (strain ATCC BAA-679 / EGD-e): pflA (P0A442)
- Shigella flexneri: pflA (P0A9N7)
- Staphylococcus aureus (strain COL): pflA (Q5HJF3)
- Staphylococcus aureus (strain MRSA252): pflA (Q6GK89)
- Staphylococcus aureus (strain MSSA476): pflA (Q6GCP9)
- Staphylococcus aureus (strain MW2): pflA (Q7A1W8)
- Staphylococcus aureus (strain Mu50 / ATCC 700699): pflA (Q99WZ6)
- Staphylococcus aureus (strain N315): pflA (Q7A7X5)
- Staphylococcus aureus (strain NCTC 8325 / PS 47): pflA (Q2G1D7)
- Staphylococcus aureus (strain USA300): pflA (Q2FK43)
- Staphylococcus aureus (strain bovine RF122 / ET3-1): pflA (Q2YV52)
- Staphylococcus epidermidis (strain ATCC 12228 / FDA PCI 1200): pflA (Q8CTX5)
- Staphylococcus epidermidis (strain ATCC 35984 / DSM 28319 / BCRC 17069 / CCUG 31568 / BM 3577 / RP62A): pflA (Q5HKI0)
- Streptococcus mutans serotype c (strain ATCC 700610 / UA159): act (O68575)

This is EC 1.97.1.4, [formate-C-acetyltransferase]-activating enzyme.
Other names: [pyruvate formate-lyase]-activating enzyme; formate acetyltransferase activating enzyme; formate acetyltransferase-glycine dihydroflavodoxin:S-adenosyl-L-methionine oxidoreductase (S-adenosyl-L-methionine cleaving); PFL activase; PFL-glycine:S-adenosyl-L-methionine H transferase (flavodoxin-oxidizing, S-adenosyl-L-methionine-cleaving); pyruvate formate-lyase 1 activating enzyme
Class: Oxidoreductases (EC 1.-.-.-) > Other oxidoreductases (EC 1.97.-.-) > Other oxidoreductases (EC 1.97.1.-)
Comments:
- A single glycine residue in EC 2.3.1.54 is oxidized to the corresponding radical by transfer of H from its CH2 to AdoMet with concomitant cleavage of the latter.
- The first stage is reduction of the AdoMet to give methionine and the 5'-deoxyadenosin-5'-yl radical, which then abstracts a hydrogen radical from the glycine residue.
